Ribosome-bound Pub1p involved in translation termination
GO-CAM causal activity model. Organism: Saccharomyces cerevisiae S288C.
Gene products: PUB1

Activities:
1. ribosome binding, enabled by PUB1 [direct assay: PMID 28467675]
   part of: translational termination [PMID 28467675]